Ortholog: carbon dioxide concentrating mechanism protein CcmN
KEGG ortholog K08699
Symbol: ccmN

Functional classification
  KEGG Orthology (KO) > Not Included in Pathway or Brite > Unclassified: metabolism > Carbohydrate metabolism

Genes in model organisms
  Synechocystis sp. PCC 6803: ccmN

References
  Friedberg D et al. The 5'-flanking region of the gene encoding the large subunit of ribulose-1,5-bisphosphate carboxylase/oxygenase is crucial for growth of the  cyanobacterium Synechococcus sp. strain PCC 7942 at the level of CO2 in air. J Bacteriol 171:6069-76 (1989) PMID:2509426
